cephalosporin-C transaminase
Rhea reaction RHEA:14553

Enzyme classification: EC 2.6.1.74, cephalosporin-C transaminase
Equation: (7R)-7-(5-carboxy-5-oxopentanamido)deacetylcephalosporanate + D-glutamate = cephalosporin C + 2-oxoglutarate
Left side:
- (7R)-7-(5-carboxy-5-oxopentanamido)deacetylcephalosporanate [(7R)-7-(5-carboxy-5-oxopentanamido)cephalosporanate(2−)]: CHEBI:57536; formula C16H16N2O9S, charge -2; SMILES CC(=O)OCC1=C(C(=O)[O-])N2C(=O)[C@@H](NC(=O)CCCC(=O)C(=O)[O-])[C@H]2SC1
- D-glutamate [D-glutamate(1−)]: CHEBI:29986; formula C5H8NO4, charge -1; SMILES [NH3+][C@H](CCC(=O)[O-])C(=O)[O-]
Right side:
- cephalosporin C [cephalosporin C(1−)]: CHEBI:57511; formula C16H20N3O8S, charge -1; SMILES CC(=O)OCC1=C(C(=O)[O-])N2C(=O)[C@@H](NC(=O)CCC[C@@H]([NH3+])C(=O)[O-])[C@H]2SC1
- 2-oxoglutarate [2-oxoglutarate(2−)]: CHEBI:16810; formula C5H4O5, charge -2; SMILES O=C([O-])CCC(=O)C(=O)[O-]
Reaction SMILES (left to right): [H][C@]12SCC(COC(C)=O)=C(C(=O)[O-])N1C(=O)[C@H]2NC(=O)CCCC(=O)C(=O)[O-].[NH3+][C@H](CCC(=O)[O-])C(=O)[O-]>>[H][C@]12SCC(COC(C)=O)=C(C(=O)[O-])N1C(=O)[C@H]2NC(=O)CCC[C@@H]([NH3+])C(=O)[O-].O=C([O-])CCC(=O)C(=O)[O-]
Status: approved, chemically balanced.
Gene Ontology function: GO:0047740 cephalosporin-C:2-oxoglutarate transaminase activity
Cross-references: MetaCyc CEPHALOSPORIN-C-TRANSAMINASE-RXN; KEGG R03063

Literature: PMID:3228235
